RNF123: pathway-derived functional interactions
Reactome functional interaction network. Organism: Homo sapiens.

RNF123 is functionally linked, without direction, to [same complex] USP19.